hoxd4a (ZFIN:ZDB-GENE-980526-214)
GO-CAM causal activity model. Organism: Danio rerio.

Annotated activities:
- hoxd4a acts causally upstream of or within primitive hemopoiesis [PMID 23554940]
- hoxd4a acts causally upstream of or within definitive hemopoiesis [PMID 23554940]
- hoxd4a acts causally upstream of or within vasculogenesis [PMID 23554940]
- hoxd4a acts causally upstream of or within angiogenesis [PMID 23554940]